acetylpolyamine aminohydrolase (aphA, PA1409)

Organism: Pseudomonas aeruginosa PAO1
Location: Periplasm (Potential), Cytoplasmic
General function: putrescine biosynthetic process, polyamine metabolic process, hydrolase activity, amidase activity
Specific function: acetylpolyamine amidohydrolase, involved in the conversion of agmatine into putrescine.

Pathways
1,4-Dichlorobenzene degradation (pae00627); Microbial metabolism in diverse environments (pae01120); Riboflavin metabolism (pae00740); gamma-Hexachlorocyclohexane degradation (pae00361)

Gene Ontology
Component: cell part; outer membrane-bounded periplasmic space; periplasmic space
Function: acid phosphatase activity; catalytic activity; hydrolase activity; hydrolase activity, acting on ester bonds; phosphatase activity; phosphoric ester hydrolase activity